EGLN3 protein (gene EGLN3, UniProt A7MBA0, BMDBP01710)

Organism: Bos taurus
Type: enzyme
General function: Posttranslational modification, protein turnover, chaperones

Associated metabolites
trans-Aconitic acid